EC 1.2.1.41: glutamate-5-semialdehyde dehydrogenase (BRENDA)
Reaction: L-glutamyl 5-phosphate + NADPH + H+ = L-glutamate 5-semialdehyde + phosphate + NADP+
Class: Oxidoreductases > Acting on the aldehyde or oxo group of donors > With NAD+ or NADP+ as acceptor
Synonyms: Aldh18a1, ALDH4, beta-glutamylphosphate reductase, dehydrogenase, glutamate semialdehyde, gamma glutamyl semialdehyde dehydrogenase, gamma-glutamyl phosphate reductase, gamma-GPR, GGSALDH, glutamate 5-semialdehyde dehydrogenase, glutamate semialdehyde dehydrogenase, Glutamate-5-semialdehyde dehydrogenase, glutamate-gamma-semialdehyde dehydrogenase, glutamic gamma-semialdehyde dehydrogenase, glutamic-gamma-semialdehyde dehydrogenase, Glutamyl-gamma-semialdehyde dehydrogenase, GPR, GSA dehydrogenase, OsALDH18-1, P5CS, pyrroline 5-carboxylate dehydrogenase, pyrroline-5-carboxylate synthase, pyrroline-5-carboxylate synthetase, reductase, gamma-glutamyl phosphate
BRENDA pathways: arginine metabolism; proline metabolism
KEGG pathways: Arginine and proline metabolism; Biosynthesis of secondary metabolites; Glycolysis / Gluconeogenesis; Microbial metabolism in diverse environments; Pyruvate metabolism
MetaCyc pathways: L-Ndelta-acetylornithine biosynthesis; L-arginine degradation I (arginase pathway); L-citrulline biosynthesis; L-ornithine biosynthesis II; L-proline biosynthesis I (from L-glutamate); L-proline degradation I; ethanol degradation II; ethanol degradation III; ethanol degradation IV; ethene biosynthesis II (microbes); hypotaurine degradation

Kramer, J.J.; Gooding, R.C.; Jones, M.E. A radiochemical assay for a NADP+-specific gamma-glutamate semialdehyde dehydrogenase extracted from mitochondrial membrane of rat intestinal epithelial cells (1988), Anal. Biochem., 168, 380-386.
Organisms: Rattus norvegicus
Substrates and products: L-glutamate 5-semialdehyde + phosphate + NADP+ -> L-5-glutamyl phosphate + NADPH (L-glutamate 5-semialdehyde spontaneously cyclizes to delta-1-pyrroline-5-carboxylic acid); L-glutamate 5-semialdehyde + phosphate + NADP+ <=> gamma-glutamyl phosphate + NADPH + H+ (L-glutamate 5-semialdehyde spontaneously cyclizes to pyrroline 5-carboxylate. The product gamma-glutamyl phosphate decomposes to pyrrolidone 5-carboxylate.)
Cofactors: NADPH
Activators (+): phosphate (100 mM)
KM: 0.19 mM for NADP+; 1.8 mM for L-glutamate 5-semialdehyde; 11.3 mM for phosphate
Localisation: mitochondrion
Source tissue: epithelium (of the intestine); intestine (epithelium)
pH optimum: 7
Temperature optimum: 37 °C
Purification: partial

Kramer, J.J.; Henslee, J.G.; Wakabayashi, Y.; Jones, M.E. Glutamate semialdehyde dehydrogenase (1983), Methods Enzym. Anal. , 3rd Ed. (Bergmeyer, H. U. , ed. ), 3, 200-210.
Organisms: Rattus norvegicus
Substrates and products: L-glutamate 5-semialdehyde + phosphate + NADP+ -> L-5-glutamyl phosphate + NADPH (L-glutamate 5-semialdehyde spontaneously cyclizes to delta-1-pyrroline-5-carboxylic acid)
Cofactors: NADPH
Specific activity: 0.013 µmol/min/mg
Localisation: mitochondrion
pH optimum: 7.4
Temperature optimum: 20-24 °C
Thermal stability: 24 °C (unstable above)
Stability: 30-40% loss of activity by freezing and thawing
Storage: -70°C, one week

Deutch, A.H.; Smith, C.J.; Rushlow, K.E. Overproduction and purification of the three enzymes constituting the Escherichia coli proline biosynthetic pathway (1985), Dev. Ind. Microbiol., 26, 437-444.
Organisms: Escherichia coli
Substrates and products: L-glutamate 5-semialdehyde + phosphate + NADP+ -> L-5-glutamyl phosphate + NADPH
Cofactors: NADPH
Specific activity: relative specific activities of different strains; 28.2 µmol/min/mg
Molecular weight: 41500 Da (SDS-PAGE)

Deutch, A.H.; Rushlow, K.E.; Smith, C.J. Analysis of the Escherichia coli proBA locus by DNA and protein sequencing (1984), Nucleic Acids Res., 12, 6337-6355.
Organisms: Escherichia coli
Protein: K12
Natural substrates and products: L-5-glutamyl phosphate + NADPH -> ? (second enzyme in pathway of proline biosynthesis)
Substrates and products: L-glutamate 5-semialdehyde + phosphate + NADP+ -> L-5-glutamyl phosphate + NADPH
Cofactors: NADPH
Specific activity: specific activity as a function of cultivation temperature
Subunits: hexamer (6 * 41500)
Molecular weight: 41500 Da (SDS-PAGE); 43500 Da (calculated from DNA sequence)

Mahan, M.J.; Csonka, L.N. Genetic analysis of the proBA genes of Salmonella typhimurium: physical and genetic analyses of the cloned proB+ A+ genes of Escherichia coli and of a mutant allele that confers proline overproduction and enhanced osmotolerance (1983), J. Bacteriol., 156, 1249-1262.
Organisms: Escherichia coli, Salmonella enterica subsp. enterica serovar Typhimurium
Substrates and products: L-glutamate 5-semialdehyde + phosphate + NADP+ -> L-5-glutamyl phosphate + NADPH [Salmonella enterica subsp. enterica serovar Typhimurium, Escherichia coli]
Cofactors: NADPH [Salmonella enterica subsp. enterica serovar Typhimurium, Escherichia coli]

Hayzer, D.J.; Leisinger, T. Proline biosynthesis in Escherichia coli. Kinetic and mechanistic properties of glutamate semialdehyde dehydrogenase (1983), Biochim. Biophys. Acta, 742, 391-398.
Organisms: Escherichia coli
Natural substrates and products: L-5-glutamyl phosphate + NADPH -> ? (second enzyme in pathway of proline biosynthesis)
Substrates and products: L-glutamate 5-semialdehyde + phosphate + NADP+ <=> L-5-glutamyl phosphate + NADPH (divalent anions can substitute for phosphate); L-glutamate 5-semialdehyde + phosphate + NADP+ <=> L-5-glutamyl phosphate + NADPH (L-glutamate 5-semialdehyde is in equilibrium with delta'-pyrroline-5-carboxylate); L-glutamate 5-semialdehyde + phosphate + NADP+ <=> gamma-glutamyl phosphate + NADPH + H+
Cofactors: NADH (less active than NADPH); NADPH
Inhibitors (-): 3-(Phosphonoacetylamido)-L-alanine (competitive with respect to DL-pyrroline-5-carboxylic acid, non-competitive with respect to NADP+ and phosphate); NADPH (competitive with respect to all three substrates)
Ki: 0.002 mM for NADPH; 22.5 mM for 3-(Phosphonoacetylamido)-L-alanine
KM: Km with various phosphate substitutes; 0.05 mM for NADP+; 0.35 mM for phosphate; 2.5 mM for L-glutamate 5-semialdehyde

Hayzer, D.J.; Leisinger, T. Proline biosynthesis in Escherichia coli. Purification and characterisation of glutamate-semialdehyde dehydrogenase (1982), Eur. J. Biochem., 121, 561-565.
Organisms: Escherichia coli, Pseudomonas aeruginosa
Substrates and products: L-glutamate 5-semialdehyde + phosphate + NADP+ -> L-5-glutamyl phosphate + NADPH [Escherichia coli, Pseudomonas aeruginosa]
Cofactors: NADPH [Escherichia coli, Pseudomonas aeruginosa]
Inhibitors (-): Ba2+ (50% inhibition at 1 mM) [Escherichia coli]; Co2+ (50% inhibition at 2.5 mM) [Escherichia coli]; Cu2+ (75% inhibition at 0.1 mM) [Escherichia coli]; iodoacetamide (40% inhibition at 1 mM) [Escherichia coli]; iodoacetate (15% inhibition at 1 mM) [Escherichia coli]; L-proline (25% inhibition at 50 mM) [Pseudomonas aeruginosa]; Ni2+ (100% inhibition at 0.1 mM) [Escherichia coli]; p-chloromercuribenzoate (100% inhibition at 1 mM) [Escherichia coli]
Specific activity: 13.84 µmol/min/mg [Escherichia coli]
Subunits: tetramer (4 * 47000, SDS-PAGE) [Escherichia coli]
Molecular weight: 47000 Da (SDS-PAGE, monomeric form) [Escherichia coli]; 189000 Da (gel filtration) [Escherichia coli]
pH optimum: 7 [Escherichia coli]
pH range: 6-8.5 (pH 6.0 and pH 8.5: about 20% of activity maximum) [Escherichia coli]
pH stability: 6-9 (stable for at least 10 min) [Escherichia coli]; 7 (long periods) [Escherichia coli]
Thermal stability: 50 °C (rapidly inactivated above, pH 7.0, 30 min, stable below) [Escherichia coli]
Storage: -20°C, 6 months [Escherichia coli]; -70°C, 10% glycerol [Escherichia coli]; 0-2°C, 2 months [Escherichia coli]
Purification: homogeneity [Escherichia coli]

Hayzer, D.J.; Leisinger, T. Proline biosynthesis in Escherichia coli. Stoichiometry and end-product identification of the reaction catalysed by glutamate semialdehyde dehydrogenase (1981), Biochem. J., 197, 269-274.
Organisms: Escherichia coli
Substrates and products: L-glutamate 5-semialdehyde + phosphate + NADP+ -> L-5-glutamyl phosphate + NADPH
Cofactors: NADPH

Hayzer, D.J.; Moses, V. The enzymes of proline biosynthesis in Escherichia coli. Their molecular weights and the problem of enzyme aggregation (1978), Biochem. J., 173, 219-228.
Organisms: Escherichia coli
Protein: various strains
Substrates and products: L-glutamate 5-semialdehyde + phosphate + NADP+ <=> L-5-glutamyl phosphate + NADPH
Cofactors: NADPH

Gamper, H.; Moses, V. Enzyme organization in the proline biosynthetic pathway of Escherichia coli (1974), Biochim. Biophys. Acta, 354, 75-87.
Organisms: Escherichia coli
Protein: various strains
Natural substrates and products: L-5-glutamyl phosphate + NADPH -> ? (gamma-glutamyl kinase (the first enzyme of proline biosynthetic pathway) and gamma-glutamyl phosphate reductase (second enzyme) form a complex which stabilizes the labile intermediate i.e. gamma-glutamyl phosphate)
Substrates and products: L-glutamate 5-semialdehyde + phosphate + NADP+ -> L-5-glutamyl phosphate + NADPH
Cofactors: NADPH

Baich, A. The biosynthesis of proline in Escherichia coli: phosphate-dependent glutamate-semialdehyde dehydrogenase (NADP), the second enzyme in the pathway (1971), Biochim. Biophys. Acta, 244, 129-134.
Organisms: Escherichia coli, Escherichia coli 55-I
Substrates and products: L-glutamate 5-semialdehyde + phosphate + NADP+ <=> L-5-glutamyl phosphate + NADPH (arsenate can replace phosphate) [Escherichia coli, Escherichia coli 55-I]
Cofactors: NADPH [Escherichia coli]
KM: 0.18 mM for NADP+ [Escherichia coli]; 2.2 mM for glutamic gamma-semialdehyde [Escherichia coli]; 11 mM for phosphate [Escherichia coli]
Specific activity: 0.0072 µmol/min/mg (crude extract) [Escherichia coli]
pH optimum: 7 [Escherichia coli]
pH range: 6.3-7.8 (about 30% of activity maximum at pH 7.3, about 20% of activity maximum at pH 7.8) [Escherichia coli]

Garcia-Rios, M; Fujita, T.; Larosa, P.C.; Locy, R.D.; Clitero, J.M.; Bressan, R.A.; Csonka, L.N. Cloning of a polycistronic cDNA from tomato encoding gamma-glutamyl kinase and gamma-glutamyl phosphate reductase (1997), Proc. Natl. Acad. Sci. USA, 94, 8249-8254.
Organisms: Solanum lycopersicum
Protein: tomato, var. Ailsa Craig
Inhibitors (-): L-proline (50% inhibition at 0.07 mM)
Source tissue: flower; fruit; leaf
Molecular weight: 60000 Da (Western blot analysis with antibody against Escherichia coli enzyme)

Yaklichkin, S.Y.; Zimina, M.S.; Neumyvakin, L.V. Proline biosynthesis gene proB of thermophilic Bacterium Thermus ruber: cloning, sequencing, and properties of encoded gamma-glutamylphosphate kinase (1999), Mol. Biol., 33, 628-635.
Organisms: Meiothermus ruber
Metals and ions: Mg2+ (highest enzyme activity at 15-20 mM)
Specific activity: 0.55 µmol/min/mg (at 55-65°C)
Molecular weight: 41980 Da (calculated from DNA sequence)
pH optimum: 6.5
Temperature optimum: 55-65 °C
Thermal stability: 80 °C (loss of activity)

Louie, H.; Chan.V.L. Cloning and characterization of the gamma-glutamylphosphate reductase gene of Campylobacter jejuni (1993), Mol. Gen. Genet., 240, 29-35.
Organisms: Campylobacter jejuni, Campylobacter jejuni TGH9011
Molecular weight: 46000 Da (SDS-PAGE) [Campylobacter jejuni]

Meijer, P.J.; Lilius, G.; Holmberg, N.; Bulow, L An artificial bifunctional enzyme, gamma-glutamyl kinase/gamma-glutamyl phosphate reductase, improves NaCl tolerance when expressed in Escherichia Coli (1996), Biotechnol. Lett., 18, 1133-1138.
Organisms: Escherichia coli
Cloning: artificial bifunctional enzyme, fusion of the genes proA and proB, resulting in enhanced intracellular concentrations of proline

Page, R.; Nelson, M.S.; von Delft, F.; Elsliger, M.a.; Canaves, J.M.; Brinen, L.S.; Dai, X.; Deacon, A.M.; Floyd, R.; Godzik, A.; Grittini, C.; Grzechnik, S.K.; Jaroszewski, L.; Klock, H.E.; Koesema, E.; Kovarik, J.S.; Kreusch, A.; Kuhn, P.; Lesley, S.A.; McMullan, D.; McPhillips, T.M.; Miller, M.D.; Morse, A.; Moy, K.; Ouyang, J.; Robb, A.; Rodrigues, K.; Schwarzenbacher, R.; Spraggon, G.; Stevens, R.C.; van den Bedem, H.; Velasquez, J.; Vincent, J.; Wang, X.; West, B.; Wolf, G.; Hodgson, K.O.; Wooley, J.; Wilson, I.A. Crystal structure of gamma-glutamyl phosphate reductase (TM0293) from Thermotoga maritima at 2.0 A resolution (2003), Proteins, 54, 157-161.
Organisms: Thermotoga maritima
Protein: proA (Q9WYC9)
Cofactors: NADPH
Subunits: tetramer dimer of dimers, crystallization data
Crystal structure: recombinant enzyme expresssed in Escherichia coli, at 2 A resolution

Takagi, H.; Takaoka, M.; Kawaguchi, A.; Kubo, Y. Effect of L-proline on sake brewing and ethanol stress in Saccharomyces cerevisiae (2005), Appl. Environ. Microbiol., 71, 8656-8662.
Organisms: Saccharomyces cerevisiae
Natural substrates and products: L-glutamate 5-semialdehyde + phosphate + NADP+ -> L-glutamyl 5-phosphate + NADPH + H+
Cofactors: NADP+
Names used: gamma-glutamyl phosphate reductase; Glutamate-5-semialdehyde dehydrogenase

Chen, M.; Cao, J.; Zheng, C.; Liu, Q. Directed evolution of an artificial bifunctional enzyme, gamma-glutamyl kinase/gamma-glutamyl phosphate reductase, for improved osmotic tolerance of Escherichia coli transformants (2006), FEMS Microbiol. Lett., 263, 41-47.
Organisms: Bacillus subtilis
Natural substrates and products: L-glutamate 5-semialdehyde + phosphate + NADP+ -> L-glutamyl 5-phosphate + NADPH + H+
Cofactors: NADP+
pH optimum: 7.2 (activity assay)
Temperature optimum: 25 °C (activity assay, room temperature)
Cloning: a fusion of the proA and proB gene of Bacillus subtilis, coding for gamma-glutamyl kinase and gamma-glutamyl phosphate reductase, are cloned for expression of an an artifical bifunctional enzyme in Escherichia coli JM83
Names used: gamma-glutamyl phosphate reductase; gamma-GPR; Glutamate-5-semialdehyde dehydrogenase

Marchitti, S.A.; Deitrich, R.A.; Vasiliou, V. Neurotoxicity and metabolism of the catecholamine-derived 3,4-dihydroxyphenylacetaldehyde and 3,4-dihydroxyphenylglycolaldehyde: the role of aldehyde dehydrogenase (2007), Pharmacol. Rev., 59, 125-150.
Organisms: Homo sapiens
Substrates and products: glutamate gamma-semialdehyde + NAD+ + H2O -> L-glutamate + NADH + H+
Cofactors: NAD+ (required)
Inhibitors (-): Disulfiram (0.01 mM)
Localisation: mitochondrion
Source tissue: brain; liver
Names used: Aldh18a1

Alnouti, Y.; Klaassen, C.D. Tissue distribution, ontogeny, and regulation of aldehyde dehydrogenase (Aldh) enzymes mRNA by prototypical microsomal enzyme inducers in mice (2008), Toxicol. Sci., 101, 51-64.
Organisms: Mus musculus
Protein: Aldh18a1 (Q9Z110)
Substrates and products: acetaldehyde + NAD+ + H2O -> acetate + NADH + H+
Cofactors: NAD+
Localisation: cytosol; mitochondrion
Source tissue: brain; duodenum; embryo; heart; ileum; jejunum; kidney; liver; lung; ovary; placenta; small intestine (isozyme Aldh4a1 mRNA expression is highest in small intestine); stomach; testis; uterus
Names used: Aldh18a1 (isozyme)

Saum, S.H.; Mueller, V. Salinity-dependent switching of osmolyte strategies in a moderately halophilic bacterium: glutamate induces proline biosynthesis in Halobacillus halophilus (2007), J. Bacteriol., 189, 6968-6975.
Organisms: Halobacillus halophilus
Protein: proA (A7Y114) (strain DSMZ 2266T)
Substrates and products: L-glutamate 5-semialdehyde + phosphate + NADP+ -> L-5-glutamyl phosphate + NADPH + H+
Metals and ions: expression of the proA gene is salinity-dependent and reaches a maximum at 2.5 M NaCl
Activators (+): cellular mRNA levels are increased up to 90fold in the presence of glutamate. A minimal concentration of 0.2 M glutamate already stimulates proA gene expression
Application: the genes proH encoding pyrroline-5-carboxylate reductase, proJ encoding glutamate-5-kinase, and proA encoding glutamate-5-semialdehyde dehydrogenase form a transcriptional unit. This pro operon is involved in salinity-induced proline biosynthesis

Hempel, J.; Kraut, A.; Wymore, T. Gamma glutamyl semialdehyde dehydrogenase: Simulations on native and mutant forms support the importance of outer shell lysines (2009), Chem. Biol. Interact., 178, 75-78.
Organisms: Thermus thermophilus
Natural substrates and products: L-glutamate 5-semialdehyde + phosphate + NAD+ -> L-glutamyl 5-phosphate + NADH + H+
Cofactors: NAD+ (the work based on a computer simulation using a PDB data set of Thermus thermophilus GGSALDH, pdb2BJA, in this structure the enzyme is co-crystallized with NADH)
Subunits: hexamer (composed by dimers)
Application: medicine (in humans a natural S352L mutation gives rise to type II hyperprolinemia, mental retardation)
Names used: ALDH4; gamma glutamyl semialdehyde dehydrogenase; GGSALDH; pyrroline 5-carboxylate dehydrogenase

Gao, C.; Han, B. Evolutionary and expression study of the aldehyde dehydrogenase (ALDH) gene superfamily in rice (Oryza sativa) (2009), Gene, 431, 86-94.
Organisms: Oryza sativa
Protein: P5CS2 (Q941T1)
Natural substrates and products: ALDH superfamily represents a group of enzymes that catalyze the oxidation of endogenous and exogenous aldehydes to the corresponding carboxylic acids
Cofactors: NAD+; NADP+
Source tissue: leaf
Molecular weight: 79500 Da
Cloning: into the pGEM-T easy vector for sequencing
Names used: glutamate 5-semialdehyde dehydrogenase; OsALDH18-1

Turchetto-Zolet, A.C.; Margis-Pinheiro, M.; Margis, R. The evolution of pyrroline-5-carboxylate synthase in plants: a key enzyme in proline synthesis (2009), Mol. Genet. Genomics, 281, 87-97.
Organisms: Cedrela odorata, Ceiba pentandra, Pachira quinata, Schizolobium parahyba
Protein: B1P5P4 [Cedrela odorata]; B1P5P5, B1P5P6 (B1P5P5: fragment; B1P5P6: fragment) [Ceiba pentandra]; B1P5P3 (fragment) [Pachira quinata]; B1P5P7, B1P5P8 (B1P5P7: fragment; B1P5P8: fragment) [Schizolobium parahyba]
Natural substrates and products: L-glutamate 5-semialdehyde + phosphate + NADP+ <=> L-glutamyl 5-phosphate + NADPH + H+ [Cedrela odorata, Ceiba pentandra, Pachira quinata, Schizolobium parahyba]
Cofactors: NADP+ [Cedrela odorata, Ceiba pentandra, Pachira quinata, Schizolobium parahyba]
Source tissue: cambium [Schizolobium parahyba]; leaf [Cedrela odorata, Ceiba pentandra, Pachira quinata]
Cloning: into the pCR2.1 TOPO TA vector for sequencing [Pachira quinata, Schizolobium parahyba]; into the pGEM-TEasy plasmid for sequencing [Cedrela odorata, Ceiba pentandra]
Names used: gamma-glutamyl phosphate reductase [Cedrela odorata, Ceiba pentandra, Pachira quinata, Schizolobium parahyba]; gamma-GPR [Cedrela odorata, Ceiba pentandra, Pachira quinata, Schizolobium parahyba]; glutamic-gamma-semialdehyde dehydrogenase [Cedrela odorata, Ceiba pentandra, Pachira quinata, Schizolobium parahyba]; P5CS (bifunctional enzyme, encompasses the gamma-glutamyl kinase and the glutamic-gamma-semialdehyde dehydrogenase activities) [Cedrela odorata, Ceiba pentandra, Pachira quinata, Schizolobium parahyba]; pyrroline-5-carboxylate synthase (bifunctional enzyme, encompasses the gamma-glutamyl kinase and the glutamic-gamma-semialdehyde dehydrogenase activities) [Cedrela odorata, Ceiba pentandra, Pachira quinata, Schizolobium parahyba]; pyrroline-5-carboxylate synthetase (bifunctional enzyme, encompasses the gamma-glutamyl kinase and the glutamic-gamma-semialdehyde dehydrogenase activities) [Cedrela odorata, Ceiba pentandra, Pachira quinata, Schizolobium parahyba]